Sesterterpenoid Biosynthesis (MetaCyc pathway class)

ModelSEED biochemistry holds 9 reactions in this class.

Broader classes: Terpenoid Biosynthesis; Secondary Metabolite Biosynthesis

Pathways whose reactions all fall in this class (4):
- geranyl diphosphate biosynthesis (1 reactions)
- geranylgeranyl diphosphate biosynthesis (1 reactions)
- ophiobolin F biosynthesis (3 reactions)
- stellatic acid biosynthesis (8 reactions)